Type: protein
Organism: Homo sapiens

Curated causal relations that act on it:
NfKb-p65/p50 (complex: NFKB1, RELA) increases the expression of [this protein] by transcriptional regulation (indirect).
  Evidence (PMID 19164127; Homo sapiens): We found that upon TLR7 and TLR8 activation, JNK and NF-kappaB positively regulated the expression of CCR7, [this protein], CD83, and CD40 and the production of IL-6 and IL-12p40.

sirolimus (chemical) represses the expression of [this protein] (indirect).
  Evidence (PMID 18652845; Homo sapiens): Although RAPA downregulated ILT2, ILT3 and ILT4 expression in DC, the inhibition of T cell proliferation by RAPA-treated DC is predominantly due to the reduction of CD40, CD80 and [this protein] expression rather than the propensity to generate FoxP3 expressing regulatory cells.

MARCHF1 (E3 ubiquitin-protein ligase MARCHF1) destabilizes [this protein] by ubiquitination.
  Evidence (PMID 21849678; Homo sapiens): Among nine family members examined, forced expression of MARCH1, -2, and -8 induced a significant reduction of surface [this protein] in several cell lines. [this protein] is ubiquitinated by MARCH1.

Regulated entity: CD86
Identifier: P42081
Protein name: T-lymphocyte activation antigen CD86